Gjb1
Organism: Mus musculus
Protein name: Gap junction beta-1 protein

Ligands in cell-cell communication lists:
1. Gjb1 (Gap junction beta-1 protein): listed by Baccin 2020, NeuronChatDB; Gap-junction-protein; membrane ligand; curators' verdict: correct; PMID 12126230
2. Calcium: listed by MEBOCOST; metabolite channel